Organism: Coccidioides immitis (strain RS) (Valley fever fungus)

Sub-pathway: N(2)-acetyl-L-ornithine from L-glutamate
Step 1 of 4: Amino-acid acetyltransferase, mitochondrial, gene ARG2, UniProt Q1DNE1, EC 2.3.1.1
  L-glutamate + acetyl-CoA = N-acetyl-L-glutamate + CoA + H(+) [RHEA:24292]
  Location: Mitochondrion
  Function: N-acetylglutamate synthase involved in arginine biosynthesis.

Sub-pathway: carbamoyl phosphate from bicarbonate
Step 1 of 1: Carbamoyl phosphate synthase arginine-specific small chain, gene CPA1, UniProt Q1DUF5, EC 6.3.5.5
  hydrogencarbonate + L-glutamine + 2 ATP + H2O = carbamoyl phosphate + L-glutamate + 2 ADP + phosphate + 2 H(+) [RHEA:18633]
  L-glutamine + H2O = L-glutamate + NH4(+) [RHEA:15889]
  Location: Mitochondrion matrix
  Evidence for the pathway: by similarity

Sub-pathway: L-arginine from L-ornithine and carbamoyl phosphate
Step 1 of 3: Ornithine carbamoyltransferase, mitochondrial, gene CIMG_04084, UniProt P0CL21, EC 2.1.3.3
  carbamoyl phosphate + L-ornithine = L-citrulline + phosphate + H(+) [RHEA:19513]
  Location: Mitochondrion matrix

Pathway: L-arginine biosynthesis (amino-acid biosynthesis) in Coccidioides immitis (strain RS) (Valley fever fungus).
